3-((2-methyl-1,3-thiazol-4-yl)ethynyl)pyridine
Homo sapiens, Comparative Toxicogenomics Database, MeSH C472365

3-((2-methyl-1,3-thiazol-4-yl)ethynyl)pyridine results in decreased activity of protein:
- CYP1A2 (PMID 15193955)
